# The Type III (Virulence-related) Secretory Pathway (IIISP) Family (TC 3.A.6)

Transporter Classification Database family. Class 3: Primary Active Transporters; subclass 3.A: P-P-bond-hydrolysis-driven transporters.

Proteins of the IIISP family are found in Gram-negative bacteria and allow secretion of cytoplasmically synthesized proteins across both membranes of the cell envelope (Saier, 2007). They are often concerned with secretion of virulence factors in pathogenic Gram-negative bacteria. These genes are sometimes chromosomally-encoded, in which case they are often found within 'pathogenicity islands' which are inserted DNA segments derived from foreign organismal sources. They may also be plasmid or phage-encoded. Most of these proteins are homologous to proteins concerned with bacterial (both Gram-positive and Gram-negative) flagellar protein export, and the flagellar export machinery has been shown to be capable of secreting virulence factors. They are thus functionally and structurally equivalent, although the constituents generally cluster seperately (Nguyen et al., 2000). Type III systems may transport fully or partially folded substrate proteins (Lee and Schneewind, 2002). The recruitment of heterologous substrates by bacterial secretion systems for transkingdom translocation has been reviewed (Guzmán-Herrador et al. 2023). Calcium induces the cleavage of NopA and regulates the expression of nodulation genes as well as secretion of T3SS effectors in Sinorhizobium fredii NGR234 (Kim et al. 2024). The predicted sorting platform dynamically associates with the type III secretion system from Xanthomonas euvesicatoria in response to the external pH (Otten and Büttner 2025).

The targeting sequence may be in the N-termini of the substrate proteins (Hirano et al., 1993; Sorg et al., 2007), but other evidence has led to the suggestions that the system may recognize tertiary structure, or even elements in the mRNA (Petnicki-Ocwieja et al., 2002). The topologies of several of the inner membrane core proteins are known (Berger et al., 2010). Membrane targeting and pore formation by the type III secretion system translocon are discussed by Mattei et al. (2011). Translocation of cell surface-localized effectors can occur via type III secretion systems (Akopyan et al., 2011). The process involving the delivery of bacterial effector proteins into eukaryltic host cells has been reviewed (Wagner et al. 2018). T3SS substrate proteins contain an N-terminal signal sequence and often a chaerone-binding domain for T3SS chaperones. These proteins are unfolded before entering the secretion channel and exiting using the pmf (Wagner et al. 2018). The structural basis of effector recognition by the T3SS chaperone VecA from Vibrio parahaemolyticus has been determined (Iimori et al. 2025).

Several findings have illuminated the evolution of flagella (Saier 2004). Cut-down versions of flagella in Buchnera and a dispensable ATPase indicate the occurance of simpler versions of the flagellum. Morever, structural evidence for homology between FliG (a component of the flagellar motor) and MgtE (a magnesium transporter) have come to light (Snyder et al., 2009). At the sequence level, a low degree of identity (22%) was observed (residues 87 to 286 in FliG align with residues 2 - 202 in MgtE). This is a hydrophilic domain. Examination of the phylogenetic distribution of flagellar genes warns against a simplistic model of early flagellar evolution. The flagellar type III secretion system (fT3SS) is a supramolecular motility machine consisting of basal body rings and an axial structure. Each axial protein is translocated via the fT3SS across the cytoplasmic membrane, diffuses down the central channel of the growing flagellar structure and assembles at the distal end (Minamino et al. 2022). The fT3SS consists of a transmembrane export complex and a cytoplasmic ATPase ring complex with a stoichiometry of 12 FliH, 6 FliI and 1 FliJ. This complex is structurally similar to the cytoplasmic part of the FOF1 ATP synthase. The export complex requires the FliH12-FliI6-FliJ1 ring complex to serve as an active protein transporter. The FliI6 ring has six catalytic sites and hydrolyzes ATP at an interface between FliI subunits. FliJ binds to the center of the FliI6 ring and acts as the central stalk to activate the export complex. The FliH dimer binds to the N-terminal domain of each of the six FliI subunits and anchors the FliI6-FliJ1 ring to the base of the flagellum. FliI exists as a hetero-trimer with the FliH dimer in the cytoplasm. The rapid association-dissociation cycle of this hetero-trimer with the docking platform of the export complex promotes sequential transfer of export substrates from the cytoplasm to the export gate for high-speed protein transport. Minamino et al. 2022 review the current (2022) understanding of the multiple roles played by the flagellar cytoplasmic ATPase complex during efficient flagellar assembly.

The organization and coordinated assembly of the type III secretion export apparatus has been studied (Wagner et al., 2010). Among the export apparatus proteins, EscV is the largest, and as it forms a nonamer, it constitutes the largest portion of the export apparatus complex (Mitrović et al. 2021). The EscV TMSs 5 and 6 play a functional role in addition to their structural role as membrane anchors (Mitrović et al. 2021). The Shigella flexneri T3SS exhibits unique features distinguishing it from other structurallycharacterized T3SSs (Flacht et al. 2023). The secretin pore complex adopts a new fold of its C-terminal S domain and the pilotin MxiM[SctG] locates around the outer surface of the pore. The export apparatus structure exhibits a conserved pseudo-helical arrangement but includes the N-terminal domain of the SpaS[SctU] subunit, which was not present in any of the previously published virulence-related T3SS structures. Similar to other T3SSs, however, the apparatus is anchored within the needle complex by a network of flexible linkers that either adjust conformation to connect to equivalent patches on the secretin oligomer or bind distinct surface patches at the same height of the export apparatus (Flacht et al. 2023).

A high-resolution in situ structure of the intact machine from Shigella was revealed by high-throughput cryo electron tomography (cryo-ET), showing a cytoplasmic sorting platform consisting of a central hub and six spokes, with a pod-like structure at the terminus of each spoke (Hu et al. 2015). Molecular modeling allowed proposal of a structure of the sorting platform in which the hub consists mainly of a hexamer of the Spa47 ATPase, whereas the MxiN protein comprises the spokes and the Spa33 protein forms the pods. Multiple contacts among those components are essential to align the Spa47 ATPase with the central channel of the MxiA protein export gate to form a unique nanomachine. ATP-hydrolysis energy may be able to drive protein transport in the absence of a proton-motive force (PMF) (Terashima and Imada 2018) although the PMF may be able to drive transport as well. Thus, the protein export apparatus consists of a PMF-driven transmembrane export gate complex and a cytoplasmic ATPase complex. In addition, the basal body C ring acts as a sorting platform for the cytoplasmic ATPase complex that efficiently brings export substrates and type III export chaperone-substrate complexes from the cytoplasm to the export gate complex (Minamino et al. 2019). A cryo-EM structure of the isolated Shigella T3SS needle complex has been pulished (Lunelli et al. 2020). The inner membrane (IM) region of the basal body adopts 24-fold rotational symmetry and forms a channel system that connects the bacterial periplasm with the export apparatus cage. The secretin oligomer adopts a heterogeneous architecture with 16- and 15-fold cyclic symmetry in the periplasmic N-terminal connector and C-terminal outer membrane ring, respectively. Two out of three IM subunits bind the secretin connector via a β-sheet augmentation. The cryo-EM map also revealed the helical architecture of the export apparatus core, the inner rod, the needle and their intervening interfaces (Lunelli et al. 2020). Conserved salt bridges facilitate assembly of the helical core export apparatus of a Salmonella enterica IIISP (Singh et al. 2021).

The biochemical functions of most of the individual constituents of type IIISP systems are not known. However, one constituent is an ATPase (EC 3.6.1.34) that is believed to allow the coupling of ATP hydrolysis to protein export, and six proteins are found in the inner membrane where they may form a complex that provides the transport pathway. The best characterized systems are derived from Yersinia species. These export Yersinia proteins (YOPS). [N-terminal and internal protein secretion signals as well as mRNA signals have been proposed to target proteins to the secretory apparatus.] The ATPase in this system is YscN while the integral inner membrane proteins are LcrD and YscD, R, S, T and U. They exhibit the following numbers of putative transmembrane spanners: LcrD, 8; YscD, 1; YscR, 4; YscS, 2; YscT, 6; YscU, 4. The YscC protein, an outer membrane protein that may form an oligomeric pore (outer diameter of ~200 Å; inner pore diameter of ~50 Å), belongs to the secretin family (TC #1.B.22). As many as 20 proteins may comprise the secretion apparatus.

As noted above, type III, virulence-related, secretion systems are related to the flagellar secretion apparatus, and the latter may have given rise to the former. Phylogenetic analyses have shown that the flagellar (Fla) and type III secretion systems have evolved with little or no shuffling of protein constituents between systems although lateral transfer of type III systems (but not of Fla systems) between various Gram-negative bacterial species has occurred frequently (Nguyen et al., 2000). The bacterial Fla systems use ATP which is hydrolyzed by FliI to drive export of well over a dozen proteins. These include structural constituents of the basal body, the hook, the hook capping and scaffolding protein, the two hook-filament junctional proteins, a hook-length control protein, flagellin and the flagellin capping protein. Exported regulatory proteins include the antiflagellar σ factor, FlgM, and, a muramidase, FlgJ, that allows penetration of the peptidoglycan layer by the nascent rod. FliI forms a hexameric ring-like structure in the presence of ATP with a central cavity of 2.5-3.0 nm, the same size as the flagellar export channel. The enzyme exhibits cooperativity, and cooperativity is enhanced by the presence of E. coli phospholipids (Claret et al., 2003). The FliM, N, H, I and G proteins form a physical complex, the c-ring. The chaperone protein, FliJ, binds to FliM. This complex serves to energize and regulate secretion, but has several other functions as well (Gonzalez-Pedrajo et al., 2006). FliH and FliI ensure robust and efficient energy coupling of protein export during flagellar assembly (Minamino et al. 2016).

FlhB, with 4 putative TMSs, appears to gate the flagellar export pathway and determines the substrates transported (Fraser et al., 2003). An oligomeric form of it may comprise all or part of the channel for protein export. After translocation across the cytoplasmic membrane, the proteins diffuse sequentially down the channel formed by the secretion apparatus at the nascent flagellum, and they assemble at its distal end. The export apparatus includes three cytoplasmic proteins (FliH, I and J) and six integral cytoplasmic membrane proteins (FlhA and B; FlhO, P, Q and R), but a secretin, present in type III secretion systems, is absent. Early and late flagellar subunits dock at the ATPase, FliI, and are probably distinguished (Stafford et al., 2007) not by late chaperones but by N-terminal export signals of the subunits themselves. FlhA and FlhB form a docking platform for the 'soluble' components of the export apparatus FliH, FliI and FliJ. The C-terminal cytoplasmic domain of FlhA (FlhAC) is required for protein export. Minamino et al. (2010) showed that FlhAC not only forms a part of the docking platform for the FliH-FliI-FliJ-export substrate complex but also is directly involved in the translocation of export substrates into the central channel of the growing flagellar structure.

Type IIISP systems often secrete their products, or some of their products directly into the host cell cytoplasm without an intermediary stage in the extracellular millieu. This fact implies the existence of a pore complex that spans the host cell cytoplasmic membrane and is contiguous with the bacterial secretion apparatus. The Yersinia protein that is believed to provide this function is YopB. YopB (401 aas; spP37131) exhibits two hydrophobic domains (residues 168-208 and 224-258) that may span the host cell cytoplasmic membrane. The protein probably forms an oligomeric pore complex. This protein is homologous to PepB of Pseudomonas aeruginosa (gbAF035922), which may serve the same function. It may show some similarity with bacterial toxins such as IpaB of S. flexneri (580 aas; spP18011) and SipB of S. typhimurium (593 aas; gbU25631) as well as with a diverse group of eukaryotic proteins. These proteins comprise the Bacterial Type III-Target Cell Pore (IIITCP) family (TC #1.C.36).

The pathway for protein transport from the bacterial cell surface is not well defined. One report (Jin and He, 2001) suggests that the pilus of a Pseudomonas syringae type III protein secretion system functions as a conduit for protein delivery. Another report (Sekiya et al., 2001) suggests that in the enteropathogenic E. coli type III secretion system, the EspA protein forms a filamentous structure that assembles as a physical bridge between the bacterial surface and the host cell surface, where the EspB/EspD proteins form the pore in the host membrane. EspA may thus provide the pathway for protein transfer between bacterial and animal cells. A hydrophilic protein forms a complex on the distal end of the injectisome needle, the tip complex, and serves as an assembly platform for the two hydrophobic translocators, EspB/D (Mueller et al., 2008). The structure of the needle protein is divergent from the flagellar filament protein (Galkin et al., 2010).

The 'injectisome', consisting of more than 20 different proteins, has been viewed as a result of T3SS crystal structures of the major oligomeric inner membrane ring, the helical needle filament, the needle tip protein, the associated ATPase, and outer membrane pilotin (Moraes et al., 2008). Two reports have demonstrated that the FliH-FliI complex facilitates only the initial entry of export substrates into the gate, with the energy of ATP hydrolysis being used to disassemble and release the FliH-FliI complex from the protein about to be exported. The rest of the successive unfolding/translocation process of the substrates is driven by the proton motive force (Minamino and Namba, 2008; Paul et al., 2008).

During assembly of the T3SS, as well as the evolutionarily related flagellar apparatus, a post-translational cleavage event within the inner membrane proteins EscU/FlhB is required to promote a secretion-competent state. These proteins have long been proposed to act as a part of a molecular switch, which would regulate the appropriate chronological secretion of the various T3SS apparatus components during assembly and subsequently the transported virulence effectors. Zarivach et al. (2008) showed that a surface type II beta-turn in the stabliized Escherichia coli protein EscU undergoes auto-cleavage by a mechanism involving cyclization of a strictly conserved asparagine residue. Structural and in vivo analysis of point and deletion mutations illustrates the subtle conformational effects of auto-cleavage in modulating the molecular features of a highly conserved surface region of EscU, a potential point of interaction with other T3SS components at the inner membrane. Deane et al. (2008) have determined the crystal structure of the cytoplasmic complex of a homologue, Spa40 of Shigella flexneri. Riordan & Schneewind (2008) suggest that auto-cleavage of YscU in Yersinia promotes interaction with YschU and recruitment of ATPase complexes that initiate secretin.

The assembly of a type III secretion injectisome culminates in the formation of the needle. In Yersinia, this step requires not only the needle subunit (YscF), but also the small components YscI, YscO, YscX and YscY. Diepold et al. (2012) found that these elements act after the completion of the transmembrane export apparatus. YscX and YscY co-purified with the export apparatus protein YscV. YscY is probably present in multiple copies. YscO and YscX are required for export of the early substrates, YscF, YscI and YscP, but they were only exported after the substrate specificity switch had occurred. Unlike its flagellar homologue FliJ, YscO was not required for assembly of the ATPase, YscN. No export of the reporter substrate, YscP(1-137)-PhoA, into the periplasm was observed in absence of YscI, YscO or YscX, confirming that these proteins are required for export of the first substrates. In contrast, YscP(1-137)-PhoA accumulated in the periplasm in the absence of YscF, suggesting that YscF is not required for the function of the export apparatus, but that its polymerization opens the secretin YscC channel (Diepold et al. 2012).

The flagellar type III export apparatus utilizes ATP and the proton motive force (PMF) to transport flagellar proteins to the distal end of the growing flagellar structure for self-assembly. The transmembrane export gate complex is a H+-protein antiporter, of which activity is greatly augmented by an associated cytoplasmic ATPase complex. Minamino et al. 2016 reported that the export gate complex can use the sodium motive force (SMF) in addition to the PMF to drive protein export. Protein export was considerably reduced in the absence of the ATPase complex and a pH gradient across the membrane, but Na+ increased it dramatically. Phenamil, a blocker of Na+ translocation, inhibited protein export. Overexpression of FlhA increased the intracellular Na+ concentration in the presence of 100 mM external NaCl but not in its absence, suggesting that FlhA acts as a Na+ channel. In wild-type cells, however, neither Na+ nor phenamil affected protein export, indicating that the Na+ channel activity of FlhA is suppressed by the ATPase complex. Minamino et al. 2016 proposed that the export gate by itself is a dual fuel engine that uses both the PMF and the SMF for protein export, and that the ATPase complex switches this dual fuel engine into a PMF-driven export machinery to become much more robust against environmental changes in external pH and Na+ concentration.

(Gaytán et al. 2016). The core architecture of the T3SS consists of a multi-ring basal body embedded in the bacterial envelope, a periplasmic inner rod, a transmembrane export apparatus in the inner membrane, and cytosolic components including an ATPase complex and the C-ring. Two distinct hollow appendages are assembled on the extracellular face of the basal body creating a channel for protein secretion: an approximately 23 nm needle, and a filament that extends up to 600 nm. This filamentous structure allows E. coli pathogens to get through the host cells mucus barrier. Upon contact with the target cell, a translocation pore is assembled in the host membrane through which the effector proteins are injected. Assembly of the T3SS is strictly regulated to ensure proper timing of substrate secretion. The different type III substrates coexist in the bacterial cytoplasm, and their hierarchical secretion is determined by specialized chaperones in coordination with two molecular switches and the so-called sorting platform (Gaytán et al. 2016). Type III small hydrophobic export apparatus components SpaP and SpaR nucleate assembly of the needle complex and form the central 'cup' substructure of a Salmonella Typhimurium secretion system. Gaytán et al. 2016 presented evidence that a SpaP pentamer forms a 15 Å wide pore. They provided a map of SpaP interactions with the export apparatus components SpaQ, SpaR, and SpaS. They also refined the current view of export apparatus assembly, consolidated transmembrane topology models for SpaP and SpaR, and suggested interactions of the periplasmic domains of SpaP and SpaR with the inner rod protein PrgJ. Their results indicated how the export apparatus and needle filament are connected to create a continuous conduit for substrate translocation.

Protein export via the T3SS is energized by the proton gradient. Erhardt et al. 2017 used a mutational approach to identify proton-binding groups that might function in transport. Conserved proton-binding residues in all the membrane components were tested. The results identified residues R147, R154 and D158 of FlhA. These lie in a small, well-conserved cytoplasmic domain of FlhA, located between transmembrane segments 4 and 5, and this domain forms a multimeric array. A mutation that mimiced protonation of the key acidic residue (D158N) was shown to trigger a global conformational change that affects the other, larger cytoplasmic domain that interacts with the export cargo. The results suggest a transport model based on proton-actuated movements in the cytoplasmic domains of FlhA (Erhardt et al. 2017).

As noted above, the flagellar type III export apparatus utilizes ATP and the PMF as energy sources, and transports flagellar component proteins from the cytoplasm to the distal end of the growing flagellar structure. The apparatus coordinates flagellar protein export with assembly by ordered export of substrates to parallel with their order of assembly. The export apparatus is composed of a PMF- or SMF-driven transmembrane export gate complex and a cytoplasmic ATPase complex. Since the ATPase complex is dispensable for flagellar protein export, the PMF may be the primary fuel for protein unfolding and translocation (Minamino et al. 2017). The bacterial flagellar type III export apparatus consists of a cytoplasmic ATPase complex and a transmembrane export gate complex, which are powered by ATP and proton motive force (PMF), respectively, and exports flagellar component proteins from the cytoplasm to the distal end of the growing flagellar structure where assembly occurs (Minamino 2014). The export gate complex can utilize the SMF in addition to the PMF when the cytoplasmic ATPase complex does not work properly. A transmembrane export gate protein FlhA acts as a dual ion channel to conduct both H+ and Na+ ( Minamino et al., 2016 ). Morimoto et al. 2017 described how the intracellular Na+ concentrations in living E. coli cells can be accurately measured using a sodium-sensitive fluorescent dye, CoroNa Green.

Virulence-associated type III secretion systems inject a great diversity of bacterial effector proteins into eukaryotic host cells and can sense host cell contact. T3SS substrates contain an N-terminal signal sequence and often also a chaperone-binding domain for cognate T3SS chaperones. These signals guide the substrates to the machine where substrates are unfolded and handed over to the secretion channel formed by the transmembrane domains of the export apparatus including the needle filament. Secretion itself is driven by the pmf. The needle filament measures 20-150 nm in length and is crowned by a needle tip that mediates host cell sensing. Secretion through T3SS is a highly regulated process with early, intermediate, and late substrates. A strict secretion hierarchy is required to build an injectisome capable of reaching, sensing, and penetrating the host cell membrane, before host cell acting effector proteins are deployed (Wagner et al. 2018).

T3SSs are secretion machines evolved from the bacterial flagellum, and they have been grouped into families by phylogenetic analysis. T3SSs, composed of more than 20 proteins, are grouped into five complexes: the cytosolic platform, the export apparatus, the basal body, the needle, and the translocon complex (Heuck and Brovedan 2022). While the proteins located inside the bacterium are conserved, those exposed to the external media are highly variable among families. This suggests that the T3SSs have adapted to interact with different cells or tissues in the host and/or have been subjected to the evolutionary pressure of the host immune defenses. Such adaptation led to changes in the sequence of the T3SS needle tip and translocon, suggesting differences in the mechanism of assembly and structure of this complex (Heuck and Brovedan 2022).

Many motile bacteria employ the flagellar type III secretion system (fT3SS) to build the flagellum on the cell surface. The fT3SS consists of a transmembrane export gate complex, which acts as a proton/protein antiporter that couples proton flow with flagellar protein export, and a cytoplasmic ATPase ring complex that works as an activator of the export gate complex. Three transmembrane proteins, FliP, FliQ, and FliR, form a core structure of the export gate complex, and this core complex serves as a polypeptide channel that allows flagellar structural subunits to be translocated across the cytoplasmic membrane. Kinoshita et al. 2023 described the methods for overproduction, solubilization, and purification of the Salmonella FliP/FliQ/FliR complex.

The IIISP injectisome of Gram-negative bacterial pathogens injects virulence effectors into host cells. Effectors of mammalian pathogens carry out a range of functions enabling bacterial invasion, replication, immune suppression and transmission. The injectisome secretes two translocon proteins that insert into host cell membranes to form a translocon pore, through which effectors are delivered. A subset of effectors also integrate into infected cell membranes. Both translocon proteins and transmembrane effectors avoid cytoplasmic aggregation and integration into the bacterial inner membrane. Translocated transmembrane effectors locate and integrate into the appropriate host membrane. Godlee and Holden 2023 focus on transmembrane translocon proteins and effectors of bacterial pathogens of mammals. They discuss what is known about the mechanisms underlying their membrane integration, as well as the functions conferred by the position of injectisome effectors within membranes.

The generalized reaction catalyzed by type IIISP systems is:

Protein (bacterial cytoplasm) + ATP + pmf (or smf) + H+ or Na+ (out) → Protein (out or in the host cell cytoplasm) + ADP + Pi + H+ or Na+ (in)